Relations of Homo sapiens MED22 in Comparative Toxicogenomics Database, through Pathway Commons
Pathway Commons computed the links between genes from records about chemicals. Many just mean that two genes share a chemical or a treatment in the cited papers.

MED22 has its expression controlled by PPARA [PMID 19710929].
MED22 is affected by Copper [PMID 20971185]; acrolein [PMID 32699268]; acrylamide [PMID 32763439]; aflatoxin B1 [PMID 30157460]; alpha-pinene [PMID 32699268]; aristolochic acid A [PMID 33212167]; benzo[a]pyrene diol epoxide I [PMID 19150397]; cadmium dichloride [PMID 26472689]; cisplatin [PMID 27392435]; cobalt dichloride [PMID 19376846]; copper(II) sulfate [PMID 19549813]; cyclosporin A [PMID 20106945]; doxorubicin [PMID 29803840]; leflunomide [PMID 28988120]; nickel sulfate [PMID 16780908]; ozone [PMID 32699268]; pirinixic acid [PMID 19710929]; pyrimidifen [PMID 33512557]; testosterone [PMID 33359661]; valproic acid [PMID 29154799]; volatile organic compound [PMID 32699268].